# 1p36.13
Organism: Homo sapiens
Source: CancerGeneCensus, chr band

Members (3):
ARHGEF10L, PAX7, SDHB